Curated chemical-gene interactions, Comparative Toxicogenomics Database
Organism: Sus scrofa

Interactions in context:
- Enkephalin, D-Penicillamine (2,5)- inhibits the reaction [OPRD1 protein results in increased transport of the compound] (PMID 12031848)
- OPRD1 protein affects the transport of the compound (PMID 12031848)
- 3,4-Dichloro-N-methyl-N-(2-(1-pyrrolidinyl)-cyclohexyl)-benzeneacetamide, (trans)-Isomer inhibits the reaction [OPRK1 protein results in increased transport of the compound] (PMID 12031848)
- OPRK1 protein affects the transport of the compound (PMID 12031848)
- Enkephalin, Ala(2)-MePhe(4)-Gly(5)- inhibits the reaction [OPRM1 protein affects the reaction [Potassium results in increased transport of the compound]] (PMID 12031848)
- Enkephalin, Ala(2)-MePhe(4)-Gly(5)- inhibits the reaction [OPRM1 protein results in increased transport of the compound] (PMID 12031848)
- omega-Conotoxin GVIA inhibits the reaction [Enkephalin, Ala(2)-MePhe(4)-Gly(5)- inhibits the reaction [OPRM1 protein results in increased transport of the compound]] (PMID 12031848)
- OPRM1 protein affects the reaction [Potassium results in increased transport of the compound] (PMID 12031848)
- OPRM1 protein affects the transport of the compound (PMID 12031848)

Compound: Barium (MeSH D001464)
